Organism: Ureaplasma urealyticum (Ureaplasma urealyticum biotype 2)

Sub-pathway: CO(2) and NH(3) from urea (urease route)
Step 1 of 1: Urease subunit gamma, gene ureA, UniProt P0CB02, EC 3.5.1.5
  urea + 2 H2O + H(+) = hydrogencarbonate + 2 NH4(+) [RHEA:20557]
  Location: Cytoplasm
  Evidence for the pathway: by sequence model
Step 1 of 1: Urease subunit beta, gene ureB, UniProt P0CB01, EC 3.5.1.5
  urea + 2 H2O + H(+) = hydrogencarbonate + 2 NH4(+) [RHEA:20557]
  Location: Cytoplasm
  Evidence for the pathway: by sequence model
Step 1 of 1: Urease subunit alpha, gene ureC, UniProt P0CB00, EC 3.5.1.5
  urea + 2 H2O + H(+) = hydrogencarbonate + 2 NH4(+) [RHEA:20557]
  Cofactors: Ni cation
  Location: Cytoplasm
  Evidence for the pathway: by sequence model

Pathway: urea degradation (nitrogen metabolism) in Ureaplasma urealyticum (Ureaplasma urealyticum biotype 2).
